Reaction: GDP (MNXM1103285) + 1,4-beta-D-Galactosyl-(alpha-1,2-L-fucosyl)-D-mannose (MNXM165428) = GDP-L-fucose (MNXM1364175) + beta-D-Galactosyl-1,4-beta-D-mannose (MNXM167284)
Not balanced or not checked.
Compounds:
- GDP (MNXM1103285; chebi:58189), C10H12N5O11P2, charge -3, SMILES NC1=NC2=C(N=CN2[C@@H]2O[C@H](COP(=O)([O-])OP(=O)([O-])[O-])[C@@H](O)[C@H]2O)C(=O)N1
- 1,4-beta-D-Galactosyl-(alpha-1,2-L-fucosyl)-D-mannose (MNXM165428; sabiorkM:29724)
- GDP-L-fucose (MNXM1364175; chebi:17009), C16H25N5O15P2, charge 0, SMILES C[C@@H]1OC(OP(=O)(O)OP(=O)(O)OC[C@H]2O[C@@H](N3C=NC4=C3N=C(N)NC4=O)[C@H](O)[C@@H]2O)[C@@H](O)[C@H](O)[C@@H]1O
- beta-D-Galactosyl-1,4-beta-D-mannose (MNXM167284; sabiorkM:29725)

The same reaction in each source database:
- SABIO-RK: GDP-L-fucose + beta-D-Galactosyl-1,4-beta-D-mannose = GDP + 1,4-beta-D-Galactosyl-(alpha-1,2-L-fucosyl)-D-mannose

Names: type 1 galactoside alpha-(1,2)-fucosyltransferase
EC numbers: 2.4.1.69 (type 1 galactoside alpha-(1,2)-fucosyltransferase)
Source identifiers: SABIO-RK 14007
MetaNetX MNXR132536
